Organism: Lactobacillus johnsonii NCC 533
Source: RegPrecise 3
Regulator type: Transcription factor
Size: 5 genes in 4 operons
Method: comparative genomics reconstruction; positions are relative to the first gene's start codon

Regulated operons:
Operon nagB
  Sites: TAATTTGACTAGACCAATTT at -65 (score 5.4); ATAATGGACTAGACCAATGA at -37 (score 5.4)
  nagB (LJ1823): Glucosamine-6-phosphate deaminase (EC 3.5.99.6)
Operon PF00248
  Sites: TCATTGGTCTAGTCCATTAT at -109 (score 5.4); AAATTGGTCTAGTCAAATTA at -81 (score 5.4)
  PF00248 (LJ1822): Oxidoreductase, aldo/keto reductase family
Operon LJ0531-LJ0532
  Site: AAATAGGTATATACCAATTA at -64 (score 5.8)
  LJ0531: PTS system, cellobiose-specific IIC component (EC 2.7.1.69)
  LJ0532: hypothetical protein
Operon glmS
  Sites: CTTTTGATATAGACCAATTA at -130 (score 5.1); TAAATGAACTATACCAAAGG at -29 (score 4.4)
  glmS (LJ1581): Glucosamine--fructose-6-phosphate aminotransferase [isomerizing] (EC 2.6.1.16)

Regulon: NagR regulon
Biological process: N-acetylglucosamine utilization
Effector: N-acetylglucosamine-6-phosphate
Regulator family: GntR/Others
Regulator locus tag: LJ1739
Regulog: NagR - Lactobacillaceae
